# Crotamiton Drug Metabolism Action Pathway (PW144394)

Organism: Homo sapiens
Category: Drug Action

## Compounds and other labels in the diagram
Crotamiton